MNXR168648: reaction in the MetaNetX namespace

Reaction: N-tetracosanoyl-sphing-4-enine (MNXM1369607) + H(+) (MNXM1) + phosphocholine (MNXM229) = N-(tetracosanoyl)-sphing-4-enine-1-phosphocholine (MNXM82265) + H2O (WATER)
Mass and charge balanced.
Compounds:
- N-tetracosanoyl-sphing-4-enine (MNXM1369607; chebi:72965), C42H83NO3, charge 0, SMILES CCCCCCCCCCCCC/C=C/[C@@H](O)[C@H](CO)NC(=O)CCCCCCCCCCCCCCCCCCCCCCC
- H(+) (MNXM1; mnx:PROTON), H, charge 1, SMILES [H+]
- phosphocholine (MNXM229; chebi:295975), C5H13NO4P, charge -1, SMILES C[N+](C)(C)CCOP(=O)([O-])[O-]
- N-(tetracosanoyl)-sphing-4-enine-1-phosphocholine (MNXM82265; chebi:83360), C47H95N2O6P, charge 0, SMILES CCCCCCCCCCCCC/C=C/[C@@H](O)[C@H](COP(=O)([O-])OCC[N+](C)(C)C)NC(=O)CCCCCCCCCCCCCCCCCCCCCCC
- H2O (WATER; mnx:WATER), H2O, charge 0, SMILES [H]O[H]

The same reaction in each source database:
- Rhea 45324: N-(tetracosanoyl)-sphing-4-enine-1-phosphocholine + H2O = N-tetracosanoyl-sphing-4-enine + phosphocholine + H(+)
